Carbamoyl-phosphate synthase large chain (gene CARB, UniProt Q8DZQ7, HMDBP12509); also called Carbamoyl-phosphate synthetase ammonia chain

Organism: Streptococcus agalactiae 2603V/R
EC: 6.3.4.16, 6.3.5.5
Domains: CPSase_L_D2 (PF02786), CPSase_L_D3 (PF02787), MGS (PF02142)

Pathways
Alanine, aspartate and glutamate metabolism (map00250); Biosynthesis of cofactors (map01240); L-arginine biosynthesis; Pyrimidine metabolism (map00240); UMP biosynthesis via de novo pathway

Associated metabolites
Carbamoyl

Gene Ontology
Biological process: arginine biosynthetic process; 'de novo' UMP biosynthetic process
Molecular function: metal ion binding; ATP binding; carbamoyl-phosphate synthase (glutamine-hydrolyzing) activity

References
PMID 12200547